Text mining of the figure suggests these Homo sapiens genes: NAPB, TRB, TRA

Caption: Metabolic reconstruction of L. aggregata. The gene locations and presence in the five strains are depicted as divided circles and pentagrams. G3P, glyceraldehyde 3-phosphate; F6P, fructose 6-phosphate; 6P-gluconate, 6-phospho-gluconate; TCA, tricarboxylic acid; PPP, pentose phosphate pathway; DMSP, dimethylsulfoniopropionate; DMS, dimethyl sulfide; OPGs, osmoregulated periplasmic glucans; and NAGGN, N-acetylglutaminylglutamine amide.
Paper: Comparative Genomic Analysis of Labrenzia aggregata (Alphaproteobacteria) Strains Isolated From the Mariana Trench: Insights Into the Metabolic Potentials and Biogeochemical Functions. Haohui Zhong, et al. Front Microbiol. 2021;12:770370. PMC8712697, F3
Pathway figure: Comparative Genomic Analysis of Labrenzia aggregata (Alphaproteobacteria) Strains Isolated From the Mariana Trench: Insights Into the Metabolic Potentials and Biogeochemical Functions
